GRM8
Organism: Homo sapiens

Complexes listed under this subunit:
Glutamate receptor 8 complex, metabotropic: GRM8 x2 [CORUM, PDB; PMID 20826542; PDB:6bsz, PDB:6bt5, PDB:6e5v]